The TGFβ superfamily in cardiac dysfunction.
The TGFβ superfamily in cardiac dysfunction. Jian Wu, et al. Acta Biochim Biophys Sin (Shanghai). 2018 Apr;50(4):323-335. PMC6676786, F3

TGFβ stimulates cardiac resident fibroblast-to-myofibroblast transition Stress-induced TGFβ release from the latent complex leads to the activation of membrane-bounds TGFβ receptor complexes, which induces Smad2/Smad3 and multiple non-Smad signaling pathways, including TAK1, MAPK/p38, and Rho-GTPase/Rock for activation of myofibroblast specific genes, such as α-SMA, Col-I, Col-III, Postn. Smad2/Smad3 also induce the expression of Nox4, which generates ROS to maintain myofibroblast phenotypes. Additionally, GPCRs activated by angiotensin or endothelin activate the Rho-GTPase/Rock to promote myofibroblast formation. Mechanical force directly activates TRPC6 channel to induce fibroblast-to-myofibroblast transition via Ca2+/Calcineurin/NFAT pathway.

Candidate Homo sapiens genes, from OCR of the figure and alias matching: TGFBR1, RHO, SMAD2, SMAD3, SMAD4, SRF, NOX4, POSTN, TCF21
